Text mining of the figure suggests these Homo sapiens genes: ACE2, CTSA, CPA3, ACE, MME, MAS1, PIKFYVE, PDK1, MTOR

Caption: Cell signaling pathway scheme of metabolic alterations due to Zika virus infection. The scheme shows the cell response, attempting to control the viral infection, with Ang I or II, Ang 1-9, and Ang 1-7 signaling to activate the autophagy process, which would lead to cell death and, consequently, decreased viral replication. It is also possible to see the close participation of lipids PI, PIP2, and PIP3 as key players in this process, all of which were elected as biomarkers. The scheme also shows the inhibition of AKT by the viral proteins of ZIKV (solid and dashed red lines), which culminates in the inhibition of autophagy, so that replication can occur. In a parallel mechanism, it is possible to see that the same pathway is responsible for the inhibition of neurogenesis. Ang I/II, Angiotensin I/II; Ang 1-9, Angiotensin 1-9; Ang 1-7, Angiotensin 1-7; MAS1, MAS receptor; PI, 1-Phosphatidyl-D-myo-inositol; PIP, Phosphatidylinositol 5-phosphate; PIP2, Phosphatidylinositol-4,5-bisphosphate; PIP3, Phosphatidylinositol-3,4,5-trisphosphate; PDK1, 3-phosphoinositide-dependent protein kinase 1; AKT, AKT serine/threonine kinase 3; mTOR, mechanistic target of rapamycin (atypical serine/threonine kinase); PIKFYVE, 1-phosphatidylinositol-3-phosphate 5-kinase; PIP4K, phosphatidylinositol-5-phosphate 4-kinase type 2 alpha; PIK3C, phosphoinositide-3-kinase regulatory subunit 5; PIK3, phosphoinositide-3-kinase regulatory; ACE2, angiotensin-converting enzyme 2; CTSA, carboxypeptidase C; CPA3, carboxypeptidase A3; ACE, angiotensin-converting enzyme; MME, Neprilysin.
Paper: Serum Metabolic Alterations upon Zika Infection. Carlos Fernando O. R. Melo, et al. Front Microbiol. 2017;8:1954. PMC5641361, Figure 4
Pathway figure: Cell signaling pathway scheme of metabolic alterations due to Zika virus infection
